Superoxide Radicals Degradation (SMP0002066, PW002053)

Organism: Escherichia coli
Category: Metabolite Pathway / Metabolic

Summary
In gram-negative bacteria, cytoplasmic and periplasmic isozymes of superoxide dismutase (SOD) is their defense system against superoxide anion (O2-). In E.coli, there are several SOD isozymes which are manganese-cofactored (MnSOD), iron-cofactored (FeSOD) and copper, zinc-cofactored (CuZnSOD) in perplasm, and they can be generated by autooxidation of dihydromenaquinone in the cytoplasmic membrane. In E.coli, MnSOD and FeSOD have similar structure and kinetic, but CuZnSOD is monomeric. FeSOD is the only SOD in E.coli under anaerobic conditions. MnSOD is induced by environmental stress condition as well as aerobic growth. CuZnSOD is induced in stationary phase. SOD will catalyze the superoxide anion to form oxygen and H2O2. With increasing concentration of H2O2, catalase such as cryptic adenine deaminase is induced in E.coli to degrade H2O2 into water and oxygen.

Steps
1. 2 Hydrogen peroxide => 2 Water + Oxygen; enzyme: cryptic adenine deaminase (adeD); EC 3.5.4.2
2. 2 Hydrogen Ion + 2 Superoxide => Hydrogen peroxide + Oxygen; enzyme: Superoxide dismutase [Mn] (sodA), Superoxide dismutase [Fe] (sodB), Superoxide dismutase [Cu-Zn] (sodC); EC 1.15.1.1

Proteins
cryptic adenine deaminase (adeD, P31441); Superoxide dismutase [Fe] (sodB, P0AGD3); Superoxide dismutase [Cu-Zn] (sodC, P0AGD1); Superoxide dismutase [Mn] (sodA, P00448)

Metabolites
Hydrogen Ion; Hydrogen peroxide; Oxygen; Superoxide; Water

References
PMID 7589534, PMID 12077137, PMID 7686882, PMID 9278503, PMID 8626323, PMID 16738553, PMID 2447093, PMID 9097039, PMID 1339463, PMID 3520487, PMID 8346018